Ascorbate and aldarate metabolism in Gloeocapsopsis dulcis
Subsystem of Moore2023 - Gloeocapsopsis dulcis model  (BioModels MODEL2303050001), a genome-scale metabolic model of Gloeocapsopsis dulcis. It holds 1 reaction.
The model assigns no subsystems; reactions are grouped by the KEGG pathway of their KEGG reaction, so a group may be only a fragment of its pathway.

1. UDP-glucose:NAD+ 6-oxidoreductase, EC 1.1.1.22
   H2O + 2 NAD + UDP-glucose <-> 2 NADH + 3 H+ + UDPglucuronate  (cytosol)
   Rhea 23597, 23599; KEGG R00286; MetaNetX MNXR105063